Organism: Methanosphaerula palustris (strain ATCC BAA-1556 / DSM 19958 / E1-9c)

Member: Phosphomethylpyrimidine synthase, gene thiC (Mpal_1977), UniProt B8GKY4, EC 4.1.99.17
  5-amino-1-(5-phospho-beta-D-ribosyl)imidazole + S-adenosyl-L-methionine = 4-amino-2-methyl-5-(phosphooxymethyl)pyrimidine + CO + 5'-deoxyadenosine + formate + L-methionine + 3 H(+) [RHEA:24840]
  Cofactors: [4Fe-4S] cluster
  Evidence for the pathway: by sequence model

Sub-pathway: 4-methyl-5-(2-phosphoethyl)-thiazole from 5-(2-hydroxyethyl)-4-methylthiazole
Step 1 of 1: Hydroxyethylthiazole kinase, gene thiM (Mpal_1692), UniProt B8GJF9, EC 2.7.1.50
  5-(2-hydroxyethyl)-4-methylthiazole + ATP = 4-methyl-5-(2-phosphooxyethyl)-thiazole + ADP + H(+) [RHEA:24212]
  Cofactors: Mg(2+)
  Function: Catalyzes the phosphorylation of the hydroxyl group of 4-methyl-5-beta-hydroxyethylthiazole (THZ).
  Evidence for the pathway: by sequence model

Pathway: thiamine diphosphate biosynthesis (cofactor biosynthesis) in Methanosphaerula palustris (strain ATCC BAA-1556 / DSM 19958 / E1-9c).
